# cysteinyl leukotriene ebv induced platelet activating factor 7tm a
Organism: Homo sapiens
Source: HPMR, functional category of intercellular communication
Parent category: receptor

Members (7):
- CYSLTR1, CYSLTR2, GPR135, GPR171, GPR183, GPR34, PTAFR